Btbd2 (MGI:MGI:1933831)
GO-CAM causal activity model. Organism: Mus musculus.

Annotated activities:
- Btbd2 has protein binding; input Hesx1 [physical interaction: PMID 17931718]